EC 2.1.1.228: tRNA (guanine37-N1)-methyltransferase (BRENDA) (part 7 of 7)
Reaction: S-adenosyl-L-methionine + guanine37 in tRNA = S-adenosyl-L-homocysteine + N1-methylguanine37 in tRNA

Molecular weight:
- 30586 Da (2 * 30586, calculated from sequence); Escherichia coli [Brule 2004]
- 32000 Da (2 * 32000); Streptococcus pneumoniae [O'Dwyer 2004]
- 42000 Da (x * 42000, SDS-PAGE); Methanocaldococcus jannaschii [Christian 2004]
- 60500 Da (gel filtration); Homo sapiens [Brule 2004]
- 62000 Da (gel filtration); Escherichia coli [Elkins 2003]
- 64000 Da (dynamic light-scattering); Escherichia coli [Elkins 2003]
- 65000 Da (dynamic light scattering); Streptococcus pneumoniae [O'Dwyer 2004]
- 69000 Da (gel filtration); Streptococcus pneumoniae [O'Dwyer 2004]

pH optimum:
- 7-8; Streptococcus pneumoniae [O'Dwyer 2004]
- 7.1; Homo sapiens [Christian 2013]
- 7.4; Escherichia coli, Homo sapiens [Brule 2004]
- 7.5 (assay at); Pseudomonas aeruginosa [Jaroensuk 2019]
- 7.5-8 (assay at); Arabidopsis thaliana [Jin 2019]
- 7.6 (assay at); Aquifex aeolicus, Thermoplasma acidophilum [Takeda 2006, Kawamura 2014]
- 8 (assay at); Escherichia coli, Homo sapiens, Saccharomyces cerevisiae, Methanocaldococcus jannaschii, Haemophilus influenzae, Pyrococcus abyssi, Pseudomonas aeruginosa, Nanoarchaeum equitans [Brule 2004, Lee 2007, Goto-Ito 2008, Christian 2006, Christian 2007, Masuda 2013, Ito 2015, Wu 2017, Li 2019a, Zhong 2019b, Hou 2015, Urbonavicius 2016, Wang 2017]
- 8.5 (assay at); Streptococcus pneumoniae [O'Dwyer 2004]

pH range:
- 6-8.5 (pH 6.0: about 50% of maximal activity, pH 8.5: about 75% of maximal activity); Streptococcus pneumoniae [O'Dwyer 2004]
- 6-9.8 (preincubation of Trm5 at pH 6.0, followed by adjustment of the solution to pH 8.0, does not cause irreversible inactivation of the enzyme. Enzyme treated in this manner retained equivalent activity in single-turnover assay); Methanocaldococcus jannaschii [Christian 2010b]
- 6.4-8.4 (fairly active between pH 6.4 and pH 8.4); Escherichia coli, Homo sapiens [Brule 2004]
- 6.5-9.5 (pH-activity profile); Homo sapiens [Christian 2013]

Temperature optimum:
- 30-43 °C (assay at); Escherichia coli [Masuda 2013]
- 37 °C (assas at); Escherichia coli [Christian 2007]
- 37 °C (assay at); Escherichia coli, Homo sapiens, Streptococcus pneumoniae, Saccharomyces cerevisiae, Pyrococcus abyssi, Pseudomonas aeruginosa, Haemophilus influenzae, Arabidopsis thaliana, Methanocaldococcus jannaschii [Brule 2004, O'Dwyer 2004, Lee 2007, Lahoud 2011, Christian 2013, Wu 2017, Zhong 2019b, Hou 2015, Jin 2019, Jaroensuk 2019, Wang 2017]
- 50 °C (assay); Methanocaldococcus jannaschii [Christian 2006]
- 50 °C (assay at); Methanocaldococcus jannaschii, Thermoplasma acidophilum, Pyrococcus abyssi, Nanoarchaeum equitans [Christian 2004, Goto-Ito 2008, Kawamura 2014, Urbonavicius 2016]
- 52 °C (assay at); Methanocaldococcus jannaschii [Christian 2007]
- 55 °C (assay at); Methanocaldococcus jannaschii [Christian 2010b, Lahoud 2011, Hou 2015]
- 60 °C (assay at); Aquifex aeolicus [Takeda 2006]

Thermal stability:
- metabolites such as S-adenosyl-L-methionine (SAM), S-adenosyl-L-homocysteine (SAH), and methylthioadenosine (MTA) enhance the thermostability of the enzyme's N-terminal domain by increasing its melting temperature (Tm); Pseudomonas aeruginosa [Li 2019b]
- the Cys20Cys20 disulfide bond between its two subunits enhances the protein stability at 85°C; Aquifex aeolicus [Toyooka 2008]
- thermostabilization of TrmD by compounds belonging to the pyridine-pyrazol-piperidin chemical cluster, overview; Pseudomonas aeruginosa [Zhong 2019a]

Stability:
- stabilization of the enzyme by binding of small molecules, overview; Staphylococcus aureus, Pseudomonas aeruginosa, Mycobacterium tuberculosis [Zhong 2019b]

Crystal structure:
- analysis of enzyme complex structures of Trm5b (MjTrm5b, PDB IDs 2YX1 and 3AY0) from Methanococcus jannaschii; Methanocaldococcus jannaschii [Wang 2017]
- analysis of the crystal structure of apo-enzyme, of enzyme with bound ligand S-adenosyl-L-homocysteine (PDB IDs 5ZHI and 5ZHJ, respectively), and of enzyme with bound inhibitors N-(4-((octylamino)methyl)benzyl)-4-oxo-3,4-dihydrothieno[2,3-d]pyrimidine-5-carboxamide, N-([4-[(4-aminopiperidin-1-yl)methyl]phenyl]methyl)-4-oxo-3,4-dihydrothieno[2,3-d]pyrimidine-5-carboxamide , and N-(4-((cyclohexyl(ethyl)amino)methyl)benzyl)-4-oxo-3,4-dihydrothieno[2,3-d]pyrimidine-5-carboxamide, PDB IDs 6JOF, 5ZHK, and 5ZHL, respectively, at resolutions of 1.75-2.76 A. Sitting drop vapor diffusion method, mixing of 0.002 ml of protein solution with 0.001 ml of precipitant solution containing 100 mM Bis-Tris propane, pH 6.5, 20% w/v PEG3350, and 0.1 M ammonium acetate, soaking of crystals with 1-5 mM inhibitor or 5 mM SAH in their respective precipitating solution supplemented with 20% v/v glycerol, X-ray diffraction structure determination and analysis; Mycobacterium tuberculosis [Zhong 2019b]
- analysis of the crystal structure of enzyme with bound inhibitors N-([4-[(4-aminopiperidin-1-yl)methyl]phenyl]methyl)-4-oxo-3,4-dihydrothieno[2,3-d]pyrimidine-5-carboxamide, N-(4-((diethylamino)methyl)benzyl)-4-oxo-3,4-dihydrothieno-[2,3-d]pyrimidine-5-carboxamide, and N-(4-((octylamino)methyl)benzyl)-4-oxo-3,4-dihydrothieno[2,3-d]pyrimidine-5-carboxamide, PDB IDs 6JOE, 5ZHM, and 5ZHN, respectively. Hanging drop vapor diffusion method, mixing of equal volumes of 20 mg/m protein and precipitant solution containing 0.1 M Tris-HCl, pH 8.6-8.8, 20% v/v MPD, 20% w/v PEG 1000, and 5% w/v PEG200, and incubation at 20°C, soaking of crystals with 1-5 mM inhibitor in the precipitating solution supplemented with 20% v/v glycerol at 20°C for at least 4 h, X-ray diffraction structure determination and analysis; Pseudomonas aeruginosa [Zhong 2019b]
- analysis of the crystal structure of the Trm5-tRNA-AdoMet ternary complex; Methanocaldococcus jannaschii [Christian 2010b]
- crystal structure at 2.6 A resolution; Aquifex aeolicus [Liu 2003]
- crystal structure of Trm5 in complex with the methyl donor analogue sinefungin at 2.2 A resolution, vapor diffusion method at 20°C; Methanocaldococcus jannaschii [Goto-Ito 2008]
- crystal structure of TrmD complexed with S-adenosyl homocysteine, determined at 2.5 A resolution; Escherichia coli [Elkins 2003]
- crystal structures of TrmD from Haemophilus influenzae, as binary complexes with either S-adenosyl-L-methionine or S-adenosyl-L-homocysteine, as a ternary complex with S-adenosyl-L-homocysteine and phosphate, and as an apo form; Haemophilus influenzae [Ahn 2003]
- purified enzyme in complex with Thermotoga maritima wild-type and mutant tRNA substrates, e.g. tRNAGlnCUG, and the S-adenosyl-L-methionine analogue sinefungin, X-ray crystal structure analysis, PDB ID 3AKZ; Thermotoga maritima [Ito 2015]
- purified enzyme in ternary complex with Thermotoga maritima wild-type and mutant tRNA substrates, e.g. tRNAGlnCUG, and the S-adenosyl-L-methionine analogue sinefungin, and enzyme in TrmD-AdoMet and TrmD-sinefungin binary complexes, 0.0012 ml of 10 mg/ml protein and 1 mM AdoMet or sinefungin, is mixed with 0.0012 ml of reservoir solution, consisting of 0.8-0.85 M sodium citrate and 0.1 M N-cyclohexyl-2-minoethanesulfonic acid, pH 8.0-8.4, 20°C, for the trinary complex 5 mg/ml protein is mixed with tRNA in a 5:1 ratio, and 1 mM sinefungin, 0.0012 ml are mixed with 0.0015 ml of reservoir solution containing 0.1 M sodium acetate trihydrate, pH 4.6, 0.8 M ammonium phosphate monobasic, and 4% w/v PEG 20,000, X-ray diffraction structure determination and analysis at 3.0 A, 1.55 A, and 1.6 A resolutions, respectively, structure modeling; Haemophilus influenzae [Ito 2015]
- purified recombinant apo-PaTrm5a and PaTrm5a in complex with tRNAPhe, with SAM, and as PaTrm5a-tRNAPhe (imG-14)-SAH ternary complex, sitting drop vapor diffusion method, 6 mg/ml recombinant His6-tagged enzyme protein is mixed with tRNAPhe at a molar ratio of 1:0.4 in a buffer containing 20 mM Tris-HCl, pH 8.0, 150 mM NaCl, 1 mM DTT, and 1.5 mM SAH or SAM, and equilibration against a reservoir solution containing 45% 2-methyl-2,4-pentanediol, 100 mM MES, pH 6.5, and 200 mM NH4OAc, 1 week, X-ray diffraction structure determination and analysis at 2.6-3.2 A resolution, molecular replacement using complex structure of the MjTrm5b-tRNACys-SAM complex (PDB ID 2ZZN) as the search model, modelling; Pyrococcus abyssi [Wang 2017]
- purified recombinant detagged enzyme TrmD as apoenzyme and in complex with S-adenosyl-L-methionine, sitting drop vapour diffusion method, for the apo-TrmD crystals, 0.001 ml of 20 mg/ml protein in storage buffer containing 25 mM HEPES, pH 7.5, 500 mM NaCl, and 5% glycerol are mixed with 0.001 ml of reservoir solution containing 0.08 mM sodium cacodylate pH 6.5-7.0, 1-2 M and ammonium sulfate, and equilibrated against 0.25 ml of reservoir solution, the apo crystals formed are allowed to soak in a 0.004 ml drop containing reservoir solution and 10 mM ligand (in DMSO) and equilibrated against 0.7 ml of the corresponding reservoir solution overnight at 19°C in hanging drop vapor diffusion plates, X-ray diffraction structure determination and analysis at 1.67 A resolution, molecular replacement using the solved Mab TrmD apo structure (PDB code 6NVR) as a search model; Mycobacteroides abscessus [Whitehouse 2019]
- purified recombinant enzyme full-length PaTrm5b in the apo-form, sitting drop vapor diffusion method, 25°C, the sample and the well solution are mixed at a 1:1 volume ratio. The condition contains 10% w/v PEG 3350, 100 mM HEPES, pH 7.5, 100 mM Ca(OAc)2, and 100 mM KCl, iterative seeding is employed to obtain diffraction-quality crystals, X-ray diffraction structure determination and analysis at 3.3 A resolution, molecular replacement using the coordinates of the PaTrm5a structure (PDB 5HJM) as the search model, modeling. The removal or relocation of the His6-tag to the C-terminus fails to generate crystals, as does the removal of the D1 domain, although both constructs show comparable stability to the N-terminally His6-tagged PaTrm5b protein. Furthermore, the addition of SAM, SAH or other SAM analogues to the crystallization sample either generates tiny crystals unsuitable for data collection or no crystals altogether; Pyrococcus abyssi [Wu 2017]
- purified recombinant PaTrm5a in apo form and in complex with various SAM analogues, mixing PaTrm5a with 1.5 mM SAH or SAM at a protein: ligand molar ratio of 1:3, sitting drop vapor diffusion method, mixing 20 mg/ml protein solution in a 1:1 ratio with well solution containing w/v PEG 3350, 100 mM HEPES, pH 7.5, 100 mM Ca(OAc)2 and 100 mM KCl, method optimmization, 25°C, X-ray diffraction structure determination and analysis at 1.76-2.20 A resolution; Pyrococcus abyssi [Wang 2016]
- purified recombinant PaTrmD in complex with SAM, mixing equal volumes of protein and precipitant solution containing 0.1 M Tris-HCl, pH 8.4, 12.5% v/v MPD, 12.5% w/v PEG 1000, 12.5% w/v PEG 3350 and 5% w/v PEG 200, the enzyme inhibitor complex PaTrmD-sinefungin crystals are obtained by soaking the PaTrmD-SAM crystals in the precipitating solution supplemented with 2 mM sinefungin at 20°C for 2 h, for the complex with SFG and Mn2+, one crystal of PaTrmD-SAM is soaked in the precipitating solution supplemented with 10% (v/v) glycerol, 2 mM sinefungin and 5 mM MnCl2 at 20°C for 24 h, X-ray diffraction structure determination and analysis at 2.16 A resolution; Pseudomonas aeruginosa [Jaroensuk 2019]
- TrmD from Haemophilus influenzae with both N- and C-terminal tags is crystallized at 24°C using sodium acetate as a precipitant. Native X-ray diffraction data are collected to 1.85 A resolution. The crystals are rhombohedral, belonging to the space group R32, with unit-cell parameters a = b = 98.05, c = 176.79 A, alpha = beta = 90°, gamma = 120°; Haemophilus influenzae [Kim 2002]
- TrmD-tRNA-sinefungin complex, crystal structure determination and analysis. In this complex structure, one TrmD homodimer is complexed with one tRNA molecule, and each TrmD monomer binds a sinefungin molecule. This binding mode is consistent with the previously reported biochemical analysis. When the substrate tRNA interacts with the catalytic pocket of subunit A, the NTDs of subunits A and B, and the neighboring CTD of subunit B, contact the tRNA. The interdomain linker of subunit B forms a helix upon tRNA binding, and participates in the interaction with the substrate tRNA; Haemophilus influenzae [Goto-Ito 2017]

Cloning:
- expressed in Escherichia coli by using a His-tagged T7 expression vector; Streptococcus pneumoniae [O'Dwyer 2004]
- expression in Escherichia coli; Methanocaldococcus jannaschii, Aquifex aeolicus [Christian 2004, Takeda 2006]
- expression in Escherichia coli as a fusion protein with maltose-binding protein; Saccharomyces cerevisiae [Lee 2007]
- gene At3g56120, DNA and amino acid sequence determination and analysis, sequence comparisons and phylogenetic tree, recombinant expression of GST-tagged enzyme in Escherichia coli strain BL21, recombinant expression in and full functional complementation of Saccgaromyces cerevisiae DELTAtrm5 mutant with the AtTRM5a gene. Yeast GBY15 mutant is defective for m1G37 nucleoside modification, and the mutant strain grows slow compared to the congenic strain GBY16; Arabidopsis thaliana [Jin 2019]
- gene PA14_15990, sequence comparisons, recombinant expression of N-terminally His-tagged enzyme in Escherichia coli strain BL21(DE3) Rosetta T1R; Pseudomonas aeruginosa [Jaroensuk 2019]
- gene TRM5, recombinant expression of C-terminally His-tagged enzyme, lacking the N-terminal peptide V2LWILWRP9, in Escherichia coli; Homo sapiens [Christian 2013]
- gene trm5, recombinant expression of His-tagged enzyme in Escherichia coli strain BL21(DE3); Trypanosoma brucei brucei [Paris 2013]
- gene trm5a, recombinant expression of His6-tagged wild-type and mutant enzymes; Pyrococcus abyssi [Wang 2017]
- gene trm5a, sequence comparisons, recombinant expression of N-terminally His6-tagged wild-type and mutant enzymes in Escherichia coli strain BL21(DE3); Pyrococcus abyssi [Wang 2016]
- gene trmD, recombinant expression of His-tagged enzyme from AVA0421 plasmid with an N-His-3C protease site in Escherichia coli strain BL21(DE3); Mycobacteroides abscessus [Whitehouse 2019]
- gene trmD, recombinant expression of His-tagged full-length enzyme in Escherichia coli strain BL21(DE3); Pseudomonas aeruginosa [Li 2019a]
- gene trmD, recombinant expression of His-tagged isolated N-terminal domain in Escherichia coli strain BL21(DE3); Pseudomonas aeruginosa [Li 2019b]
- gene trmD, recombinant expression of N-terminally His-tagged wild-type and S88L mutant enzymes in Escherichia coli strain SG13009; Escherichia coli [Masuda 2013]
- gene trmD, sequence comparisons; Pseudomonas aeruginosa, Aquifex aeolicus, Escherichia coli, Salmonella enterica subsp. enterica serovar Typhimurium, Haemophilus influenzae, Staphylococcus aureus, Mycobacterium tuberculosis [Zhong 2019a, Hou 2017, Zhong 2019b]
- gene TRMT5, genetic structure and genotyping; Homo sapiens [Powell 2015]
- recombinant expression of His-tagged enzyme; Nanoarchaeum equitans [Urbonavicius 2016]
- recombinant expression of His-tagged wild-type and mutant enzymes; Pyrococcus abyssi [Urbonavicius 2016]
- recombinant overexpression of His6-tagged full-length PaTrm5b and PaTrm5b73-330 mutant in Escherichia coli strain BL21(DE3); Pyrococcus abyssi [Wu 2017]
- recombinant TrmD from Haemophilus influenzae with both N- and C-terminal tags is overexpressed in Escherichia coli; Haemophilus influenzae [Kim 2002]

Purification:
- recombinant C-terminally His-tagged enzyme, lacking the N-terminal peptide V2LWILWRP9, from Escherichia coli by metal ion affinity chromatography and anion exchange chromatography; Homo sapiens [Christian 2013]
- recombinant enzyme; Aquifex aeolicus [Toyooka 2008]
- recombinant expression of His-tagged enzyme by affinity chromatography and desalting gel filtration; Nanoarchaeum equitans [Urbonavicius 2016]
- recombinant expression of His-tagged wild-type and mutant enzymes to near homogeneity by 20 min heat treatment at 70°C and 65°C, respectively, followed by affinity chromatography and desalting gel filtration; Pyrococcus abyssi [Urbonavicius 2016]
- recombinant GST-tagged enzyme from Escherichia coli strain BL21 by glutathione affinity chromatography; Arabidopsis thaliana [Jin 2019]
- recombinant His-tagged enzyme from Escherichia coli strain BL21(DE3) by affinity chromatography; Trypanosoma brucei brucei [Paris 2013]
- recombinant His-tagged enzyme from Escherichia coli strain BL21(DE3) by nickel affinity chromatography, tag cleavage through 3C protease, another step of nickel affinity chromatography, followed by gel filtration; Mycobacteroides abscessus [Whitehouse 2019]
- recombinant His-tagged full-length enzyme from Escherichia coli strain BL21(DE3) by nickel affinity chromatography, gel filtration, and ultrafiltration; Pseudomonas aeruginosa [Li 2019a]
- recombinant His-tagged isolated N-terminal domain from Escherichia coli strain BL21(DE3) by nickel affinity chromatography, gel filtration, and ultrafiltration; Pseudomonas aeruginosa [Li 2019b]
- recombinant His6-tagged full-length PaTrm5b and PaTrm5b73-330 mutant fromEscherichia coli strain BL21(DE3) by nickel affinity and anion exchange chromatography, and dialysis; Pyrococcus abyssi [Wu 2017]
- recombinant His6-tagged wild-type and mutant enzymes; Pyrococcus abyssi [Wang 2017]
- recombinant N-terminally His-tagged enzyme from Escherichia coli strain BL21(DE3) Rosetta T1R by nickel affinity chromatography and gel filtration; Pseudomonas aeruginosa [Jaroensuk 2019]
- recombinant N-terminally His-tagged wild-type and S88L mutant enzymes from Escherichia coli strain SG13009 by nickel affinity chromatography; Escherichia coli [Masuda 2013]
- recombinant N-terminally His6-tagged wild-type and mutant enzymes from Escherichia coli strain BL21(DE3) by nickel affinity and heparin affinity chromatography, and dialysis; Pyrococcus abyssi [Wang 2016]
- recombinant protein; Streptococcus pneumoniae [O'Dwyer 2004]
- Trm5p is purified as a fusion protein with maltose-binding protein; Saccharomyces cerevisiae [Lee 2007]

Application:
- drug development (TrmD has potential as a drug target); Escherichia coli [Sakaguchi 2014]
- drug development (TrmD is a leading antimicrobial drug target, due to its essentiality for bacterial growth, its broad conservation across bacterial species, and its deep-rooted distinction from the human and archaeal counterpart Trm5, which has the dinucleotide fold); Haemophilus influenzae [Christian 2016]
- drug development (TrmD is ranked as a high-priority antimicrobial target); Aquifex aeolicus, Escherichia coli, Salmonella enterica subsp. enterica serovar Typhimurium, Haemophilus influenzae [Hou 2017]
- drug development (bacterial tRNA (guanine37-N1)-methyltransferase (TrmD) from Pseudomonas aeruginosa is a good target for development of antibacterial compounds); Pseudomonas aeruginosa [Li 2019a]
- drug development (bacterial tRNA modification synthesis pathways are critical to cell survival under stress and thus represent ideal mechanism-based targets for antibiotic development. tRNA-(N1G37) methyltransferase (TrmD) is a target, which is conserved and essential in many bacterial pathogens); Pseudomonas aeruginosa [Zhong 2019a]
- drug development (the enzyme is a target for antibiotic development); Pseudomonas aeruginosa [Jaroensuk 2019]
- drug development (the enzyme is an attractive target for development of antibacterial drugs against Mycobacterium abscessus, which possesses both intrinsic and acquired resistance to available antibiotics and is therefore currently difficult or sometimes impossible to treat); Mycobacteroides abscessus [Whitehouse 2019]
- medicine (the sequence and structural distinction of bacterial TrmD from the eukaryotic Trm5 suggests that strategies can be developed to specifically inhibit TrmD without a deleterious effect on humans); Methanocaldococcus jannaschii [Christian 2004]

Names used:
- see also EC 2.1.1.282; Pyrococcus abyssi, Nanoarchaeum equitans [Urbonavicius 2016, Wang 2017, Wang 2016]
- At3g56120; Arabidopsis thaliana [Jin 2019]
- aTrm5a methyltransferase; Pyrococcus abyssi, Nanoarchaeum equitans [Urbonavicius 2016]
- aTrm5a/Taw22-like enzyme; Pyrococcus abyssi [Urbonavicius 2016]
- AtTrm5a; Arabidopsis thaliana [Jin 2019]
- bacterial tRNA (guanine37-N1)-methyltransferase; Staphylococcus aureus, Pseudomonas aeruginosa, Mycobacterium tuberculosis [Zhong 2019b]
- bacterial tRNA-(N1G37) methyltransferase; Pseudomonas aeruginosa [Li 2019b]
- EcTrmD; Escherichia coli [Hou 2017, Hou 2015]
- HiTrmD; Haemophilus influenzae [Hou 2017, Hou 2015]
- HsTrm5; Homo sapiens [Hou 2015]
- m1G37 tRNA methyltransferase; Pseudomonas aeruginosa [Jaroensuk 2019]
- m1G37-forming tRNA methyltransferase; Pseudomonas aeruginosa [Jaroensuk 2019]
- Mj-Trm5; Methanocaldococcus jannaschii [Zhou 2018]
- MJ0883; Methanocaldococcus jannaschii [Christian 2004]
- MjTrm5; Methanocaldococcus jannaschii [Hou 2015]
- MjTrm5b; Methanocaldococcus jannaschii [Wang 2017]
- mono-functional methyltransferase; Pyrococcus abyssi [Wu 2017]
- MtbTrmD; Mycobacterium tuberculosis [Zhong 2019b]
- NEQ228; Nanoarchaeum equitans [Urbonavicius 2016]
- PA14_15990; Pseudomonas aeruginosa [Jaroensuk 2019]
- PAB2272; Pyrococcus abyssi [Urbonavicius 2016]
- PAB_RS03940; Pyrococcus abyssi [Wu 2017]
- PaTrm5a; Pyrococcus abyssi [Wang 2017, Wang 2016]
- PaTrm5b; Pyrococcus abyssi [Wu 2017]
- PaTrmD; Pseudomonas aeruginosa [Zhong 2019a, Zhong 2019b, Jaroensuk 2019]
- SaTrmD; Staphylococcus aureus [Zhong 2019b]
- Ta0997 (locus name); Thermoplasma acidophilum [Kawamura 2014]
- TAW22; Pyrococcus abyssi, Nanoarchaeum equitans [Goto-Ito 2017, Urbonavicius 2016, Wang 2017, Wang 2016]
- transfer RNA (m1G37) methyltransferase; Aquifex aeolicus [Takeda 2006]
- Trm1; Thermoplasma acidophilum [Kawamura 2014]
- TRM5; Homo sapiens, Methanocaldococcus jannaschii, Trypanosoma brucei brucei [Brule 2004, Goto-Ito 2008, Christian 2006, Christian 2007, Christian 2010a, Christian 2010b, Lahoud 2011, Sakaguchi 2012, Christian 2013, Paris 2013, Goto-Ito 2017, Zhou 2018, Hou 2015]
- Trm5a; Pyrococcus abyssi, Nanoarchaeum equitans [Goto-Ito 2017, Urbonavicius 2016, Wang 2017, Wang 2016]
- Trm5a/Taw22-like enzyme; Nanoarchaeum equitans [Urbonavicius 2016]
- trm5b; Pyrococcus abyssi, Methanocaldococcus jannaschii [Wu 2017, Goto-Ito 2017, Wang 2017]
- Trm5p; Saccharomyces cerevisiae, Homo sapiens [Lee 2007, Powell 2015]
- TrmD; Escherichia coli, Haemophilus influenzae, Streptococcus pneumoniae, Aquifex aeolicus, Thermotoga maritima, Pseudomonas aeruginosa, Salmonella enterica subsp. enterica serovar Typhimurium, Mycobacteroides abscessus, Staphylococcus aureus, Mycobacterium tuberculosis [Brule 2004, Ahn 2003, O'Dwyer 2004, Takeda 2006, Kim 2002, Toyooka 2008, Elkins 2003, Christian 2007, Christian 2010a, Lahoud 2011, Sakaguchi 2012, Sakaguchi 2014, Masuda 2013, Ito 2015, Zhong 2019a, Li 2019a, Li 2019b, Goto-Ito 2017, Hori 2017, Hou 2017, Hou 2019, Whitehouse 2019, Zhong 2019b, Hou 2015, Christian 2016]
- TrmD; further papers [Jaroensuk 2019]
- TRMT5; Methanocaldococcus jannaschii, Homo sapiens [Zhou 2018, Hou 2015]
- tRNA (guanine(37)-N1)-methyltransferase 1; Arabidopsis thaliana [Jin 2019]
- tRNA (guanine37-N1)-methyltransferase; Staphylococcus aureus, Pseudomonas aeruginosa, Mycobacterium tuberculosis [Zhong 2019b]
- tRNA (guanosine-1) methyltransferase; Escherichia coli [Elkins 2003]
- tRNA (m1G37) methyltransferase; Aquifex aeolicus, Mycobacteroides abscessus [Takeda 2006, Liu 2003, Whitehouse 2019]
- tRNA (m1G37)-methyltransferase; Methanocaldococcus jannaschii [Zhou 2018]
- tRNA m1G37 methyltransferase; Methanocaldococcus jannaschii [Christian 2010b]
- tRNA methyltransferase; Methanocaldococcus jannaschii, Haemophilus influenzae, Escherichia coli, Homo sapiens [Hou 2015]
- tRNA methyltransferase 5; Homo sapiens, Methanocaldococcus jannaschii, Pyrococcus abyssi [Powell 2015, Goto-Ito 2017, Zhou 2018]
- tRNA methyltransferase D; Escherichia coli, Haemophilus influenzae [Masuda 2013, Goto-Ito 2017]
- tRNA(m(1)G37)methyltransferase; Haemophilus influenzae [Christian 2016]
- tRNA(m1G37) methyltransferase; Methanocaldococcus jannaschii [Christian 2004, Christian 2006]
- tRNA(m1G37) MTase; Methanocaldococcus jannaschii [Christian 2004]
- tRNA(m1G37)methyltransferase; Haemophilus influenzae, Methanocaldococcus jannaschii [Ahn 2003, Goto-Ito 2008, Kim 2002]
- tRNA-(N1G37) methyltransferase; Escherichia coli, Homo sapiens, Pseudomonas aeruginosa [Brule 2004, Zhong 2019a, Li 2019a]
- tRNAPhe:imG2 methyltransferase; Pyrococcus abyssi, Nanoarchaeum equitans [Urbonavicius 2016]

References:
[Brule 2004] Brule, H.; Elliott, M.; Redlak, M.; Zehner, Z.E.; Holmes, W.M. Isolation and characterization of the human tRNA-(N1G37) methyltransferase (TRM5) and comparison to the Escherichia coli TrmD protein (2004), Biochemistry, 43, 9243-9255.
[Ahn 2003] Ahn, H.J.; Kim, H.W.; Yoon, H.J.; Lee, B.I.; Suh, S.W.; Yang, J.K. Crystal structure of tRNA(m1G37)methyltransferase: insights into tRNA recognition (2003), EMBO J., 22, 2593-2603.
[O'Dwyer 2004] O'Dwyer, K.; Watts, J.M.; Biswas, S.; Ambrad, J.; Barber, M.; Brule, H.; Petit, C.; Holmes, D.J.; Zalacain, M.; Holmes, W.M. Characterization of Streptococcus pneumoniae TrmD, a tRNA methyltransferase essential for growth (2004), J. Bacteriol., 186, 2346-2354.
[Christian 2004] Christian, T.; Evilia, C.; Williams, S.; Hou, Y.M. Distinct origins of tRNA(m1G37) methyltransferase (2004), J. Mol. Biol., 339, 707-719.
[Takeda 2006] Takeda, H.; Toyooka, T.; Ikeuchi, Y.; Yokobori, S.; Okadome, K.; Takano, F.; Oshima, T.; Suzuki, T.; Endo, Y.; Hori, H. The substrate specificity of tRNA (m1G37) methyltransferase (TrmD) from Aquifex aeolicus (2006), Genes Cells, 11, 1353-1365.
[Lee 2007] Lee, C.; Kramer, G.; Graham, D.E.; Appling, D.R. Yeast mitochondrial initiator tRNA is methylated at guanosine 37 by the Trm5-encoded tRNA (guanine-N1-)-methyltransferase (2007), J. Biol. Chem., 282, 27744-27753.
[Goto-Ito 2008] Goto-Ito, S.; Ito, T.; Ishii, R.; Muto, Y.; Bessho, Y.; Yokoyama, S. Crystal structure of archaeal tRNA(m(1)G37)methyltransferase aTrm5 (2008), Proteins, 72, 1274-1289.
[Kim 2002] Kim, H.W.; Ahn, H.J., Yoon, H.J.; Kim, H.W., Baek, S.H.; Suh, S.W. Crystallization and preliminary X-ray crystallographic analysis of tRNA(m1G37)methyltransferase from Haemophilus influenzae (2002), Acta Crystallogr. Sect. D, 59, 183-184.
[Christian 2006] Christian, T.; Evilia, C.; Hou, Y.M. Catalysis by the second class of tRNA(m1G37) methyl transferase requires a conserved proline (2006), Biochemistry, 45, 7463-7473.
[Toyooka 2008] Toyooka, T.; Awai, T.; Kanai, T.; Imanaka, T.; Hori, H. Stabilization of tRNA (mG37) methyltransferase [TrmD] from Aquifex aeolicus by an intersubunit disulfide bond formation (2008), Genes Cells, 13, 807-816.
[Elkins 2003] Elkins, P.A.; Watts, J.M.; Zalacain, M.; van Thiel, A.; Vitazka, P.R.; Redlak, M.; Andraos-Selim, C.; Rastinejad, F.; Holmes, W.M. Insights into catalysis by a knotted TrmD tRNA methyltransferase (2003), J. Mol. Biol., 333, 931-949.
[Christian 2007] Christian, T.; Hou, Y.M. Distinct determinants of tRNA recognition by the TrmD and Trm5 methyl transferases (2007), J. Mol. Biol., 373, 623-632.
[Liu 2003] Liu, J.; Wang, W.; Shin, D.H.; Yokota, H.; Kim, R., Kim, S.H. Crystal structure of tRNA (m1G37) methyltransferase from Aquifex aeolicus at 2.6 A resolution: a novel methyltransferase fold (2003), Proteins, 53, 326-328.
[Christian 2010a] Christian, T.; Lahoud, G.; Liu, C.; Hou, Y.M. Control of catalytic cycle by a pair of analogous tRNA modification enzymes (2010), J. Mol. Biol., 400, 204-217.
[Christian 2010b] Christian, T.; Lahoud, G.; Liu, C.; Hoffmann, K.; Perona, J.J.; Hou, Y.M. Mechanism of N-methylation by the tRNA m1G37 methyltransferase Trm5 (2010), RNA, 16, 2484-2492.
[Lahoud 2011] Lahoud, G.; Goto-Ito, S.; Yoshida, K.; Ito, T.; Yokoyama, S.; Hou, Y.M. Differentiating analogous tRNA methyltransferases by fragments of the methyl donor (2011), RNA, 17, 1236-1246.
[Sakaguchi 2012] Sakaguchi, R.; Giessing, A.; Dai, Q.; Lahoud, G.; Liutkeviciute, Z.; Klimasauskas, S.; Piccirilli, J.; Kirpekar, F.; Hou, Y.M. Recognition of guanosine by dissimilar tRNA methyltransferases (2012), RNA, 18, 1687-1701.
[Kawamura 2014] Kawamura, T.; Anraku, R.; Hasegawa, T.; Tomikawa, C.; Hori, H. Transfer RNA methyltransferases from Thermoplasma acidophilum, a thermoacidophilic archaeon (2014), Int. J. Mol. Sci., 16, 91-113.
[Powell 2015] Powell, C.A.; Kopajtich, R.; DSouza, A.R.; Rorbach, J.; Kremer, L.S.; Husain, R.A.; Dallabona, C.; Donnini, C.; Alston, C.L.; Griffin, H.; Pyle, A.; Chinnery, P.F.; Strom, T.M.; Meitinger, T.; Rodenburg, R.J.; Schottmann, G.; Schuelke, M.; Romain, N.; Haller, R.G.; Ferrero, I.; Haack, T.B.; Taylor, R.W.; Pr, P.r.o. TRMT5 mutations cause a defect in post-transcriptional modification of mitochondrial tRNA associated with multiple respiratory-chain deficiencies (2015), Am. J. Hum. Genet., 97, 319-328.
[Sakaguchi 2014] Sakaguchi, R.; Lahoud, G.; Christian, T.; Gamper, H.; Hou, Y.M. A divalent metal ion-dependent N1-methyl transfer to G37-tRNA (2014), Chem. Biol., 21, 1351-1360.
[Masuda 2013] Masuda, I.; Sakaguchi, R.; Liu, C.; Gamper, H.; Hou, Y.M. The temperature sensitivity of a mutation in the essential tRNA modification enzyme tRNA methyltransferase D (TrmD) (2013), J. Biol. Chem., 288, 28987-28996.
[Ito 2015] Ito, T.; Masuda, I.; Yoshida, K.; Goto-Ito, S.; Sekine, S.; Suh, S.W.; Hou, Y.M.; Yokoyama, S. Structural basis for methyl-donor-dependent and sequence-specific binding to tRNA substrates by knotted methyltransferase TrmD (2015), Proc. Natl. Acad. Sci. USA, 112, E4197-E4205.
[Christian 2013] Christian, T.; Gamper, H.; Hou, Y.M. Conservation of structure and mechanism by Trm5 enzymes (2013), RNA, 19, 1192-1199.
[Paris 2013] Paris, Z.; Horakova, E.; Rubio, M.A.; Sample, P.; Fleming, I.M.; Armocida, S.; Lukes, J.; Alfonzo, J.D. The T. brucei TRM5 methyltransferase plays an essential role in mitochondrial protein synthesis and function (2013), RNA, 19, 649-658.
[Zhong 2019a] Zhong, W.; Koay, A.; Ngo, A.; Li, Y.; Nah, Q.; Wong, Y.H.; Chionh, Y.H.; Ng, H.Q.; Koh-Stenta, X.; Poulsen, A.; Foo, K.; McBee, M.; Choong, M.L.; El Sahili, A.; Kang, C.; Matter, A.; Lescar, J.; Hill, J.; Dedon, P. Targeting the bacterial epitranscriptome for antibiotic development discovery of novel tRNA-(N1G37) methyltransferase (TrmD) inhibitors (2019), ACS Infect. Dis., 5, 326-335 .
[Wu 2017] Wu, J.; Jia, Q.; Wu, S.; Zeng, H.; Sun, Y.; Wang, C.; Ge, R.; Xie, W. The crystal structure of the Pyrococcus abyssi mono-functional methyltransferase PaTrm5b (2017), Biochem. Biophys. Res. Commun., 493, 240-245 .
[Li 2019a] Li, Y.; Zhong, W.; Koay, A.Z.; Ng, H.Q.; Nah, Q.; Wong, Y.H.; Hill, J.; Lescar, J.; Dedon, P.C.; Kang, C. Backbone resonance assignment for the full length tRNA-(N1G37) methyltransferase of Pseudomonas aeruginosa (2019), Biomol. NMR Assign., 13, 327-332 .
[Li 2019b] Li, Y.; Zhong, W.; Koay, A.Z.; Ng, H.Q.; Koh-Stenta, X.; Nah, Q.; Lim, S.H.; Larsson, A.; Lescar, J.; Hill, J.; Dedon, P.C.; Kang, C. Backbone resonance assignment for the N-terminal region of bacterial tRNA-(N1G37) methyltransferase (2019), Biomol. NMR Assign., 13, 49-53 .
[Goto-Ito 2017] Goto-Ito, S.; Ito, T.; Yokoyama, S. Trm5 and TrmD two enzymes from distinct origins catalyze the identical tRNA modification, m1G37 (2017), Biomolecules, 7, 32 .
[Hori 2017] Hori, H. Transfer RNA methyltransferases with a SpoU-TrmD (SPOUT) fold and their modified nucleosides in tRNA (2017), Biomolecules, 7, E23 .
[Hou 2017] Hou, Y.; Matsubara, R.; Takase, R.; Masuda, I.; Sulkowska, J. TrmD A methyl transferase for tRNA methylation with m1G37 (2017), Enzymes, 41, 89-115 .
[Hou 2019] Hou, Y.; Masuda, I.; Gamper, H. Codon-specific translation by m1G37 methylation of tRNA (2019), Front. Genet., 10, 713 .
[Zhou 2018] Zhou, M.; Xue, L.; Chen, Y.; Li, H.; He, Q.; Wang, B.; Meng, F.; Wang, M.; Guan, M.X. A hypertension-associated mitochondrial DNA mutation introduces an m1G37 modification into tRNAMet, altering its structure and function (2018), J. Biol. Chem., 293, 1425-1438 .
[Whitehouse 2019] Whitehouse, A.J.; Thomas, S.E.; Brown, K.P.; Fanourakis, A.; Chan, D.S.; Libardo, M.D.J.; Mendes, V.; Boshoff, H.I.M.; Floto, R.A.; Abell, C.; Blundell, T.L.; Coyne, A.G. Development of inhibitors against Mycobacterium abscessus tRNA (m1G37) methyltransferase (TrmD) using fragment-based approaches (2019), J. Med. Chem., 62, 7210-7232 .
[Zhong 2019b] Zhong, W.; Pasunooti, K.K.; Balamkundu, S.; Wong, Y.H.; Nah, Q.; Gadi, V.; Gnanakalai, S.; Chionh, Y.H.; McBee, M.E.; Gopal, P.; Lim, S.H.; Olivier, N.; Buurman, E.T.; Dick, T.; Liu, C.F.; Lescar, J.; Dedon, P.C. Thienopyrimidinone derivatives that inhibit bacterial tRNA (guanine37-N1)-methyltransferase (TrmD) by restructuring the active site with a tyrosine-flipping mechanism (2019), J. Med. Chem., 62, 7788-7805 .
[Hou 2015] Hou, Y.M.; Masuda, I. Kinetic analysis of tRNA methyltransferases (2015), Methods Enzymol., 560, 91-116 .
[Christian 2016] Christian, T.; Sakaguchi, R.; Perlinska, A.; Lahoud, G.; Ito, T.; Taylor, E.; Yokoyama, S.; Sulkowska, J.; Hou, Y. Methyl transfer by substrate signaling from a knotted protein fold (2016), Nat. Struct. Mol. Biol., 23, 941-948 .
[Jin 2019] Jin, X.; Lv, Z.; Gao, J.; Zhang, R.; Zheng, T.; Yin, P.; Li, D.; Peng, L.; Cao, X.; Qin, Y.; Persson, S.; Zheng, B.; Chen, P. AtTrm5a catalyses 1-methylguanosine and 1-methylinosine formation on tRNAs and is important for vegetative and reproductive growth in Arabidopsis thaliana (2019), Nucleic Acids Res., 47, 883-898 .
[Urbonavicius 2016] Urbonavicius, J.; Rutkiene, R.; Lopato, A.; Tauraite, D.; Stankeviciute, J.; Aucynaite, A.; Kaliniene, L.; van Tilbeurgh, H.; Meskys, R. Evolution of tRNAPhe imG2 methyltransferases involved in the biosynthesis of wyosine derivatives in Archaea (2016), RNA, 22, 1871-1883 .
[Jaroensuk 2019] Jaroensuk, J.; Wong, Y.H.; Zhong, W.; Liew, C.W.; Maenpuen, S.; Sahili, A.E.; Atichartpongkul, S.; Chionh, Y.H.; Nah, Q.; Thongdee, N.; McBee, M.E.; Prestwich, E.G.; DeMott, M.S.; Chaiyen, P.; Mongkolsuk, S.; Dedon, P.C.; Lescar, J.; Fuangthong, M. Crystal structure and catalytic mechanism of the essential m1G37 tRNA methyltransferase TrmD from Pseudomonas aeruginosa (2019), RNA, 25, 1481-1496 .
[Wang 2017] Wang, C.; Jia, Q.; Zeng, J.; Chen, R.; Xie, W. Structural insight into the methyltransfer mechanism of the bifunctional Trm5 (2017), Sci. Adv., 3, e1700195 .
[Wang 2016] Wang, C.; Jia, Q.; Chen, R.; Wei, Y.; Li, J.; Ma, J.; Xie, W. Crystal structures of the bifunctional tRNA methyltransferase Trm5a (2016), Sci. Rep., 6, 33553 .